Relations of Homo sapiens CLDN5 in Comparative Toxicogenomics Database, through Pathway Commons
This database curates links between chemicals and genes. Its gene-to-gene pairs are inferred by rule, often only because both genes are linked to the same chemical, so the cited papers may not show a direct effect.

CLDN5 has its expression controlled by NOTCH1 [PMID 33159583]; PLAT.
CLDN5 is affected by 1,1-bis(2-aminoethyl)-2-hydroxy-3-oxotriazane [PMID 34391839]; 17beta-estradiol [PMID 20660070]; 2-(2-amino-3-methoxyphenyl)chromen-4-one [PMID 24200059]; 9,10-phenanthroquinone [PMID 34391839]; Arsenic Trioxide [PMID 28115242]; CGP 52608 [PMID 28238834]; Glyphosate [PMID 30605748]; JWH-133 [PMID 22442067]; LY294002 [PMID 20525806, 24200059, 32404561]; N-acetyl-L-cysteine [PMID 28115242, 34391839]; N-benzyloxycarbonyl-L-leucyl-L-leucyl-L-leucinal [PMID 34391839]; N-methyl-4-phenylpyridinium [PMID 24810058]; S-(1,2-dichlorovinyl)-L-cysteine [PMID 35811015]; Selenium [PMID 16514648]; U0126 [PMID 34506768]; acrolein [PMID 20525806]; benzo[a]pyrene [PMID 20064835, 27901495]; bisphenol A [PMID 31601247]; carboxy-PTIO [PMID 34391839]; deguelin [PMID 19861542, 33512557]; dexamethasone [PMID 28741371, 32404561]; diallyl disulfide [PMID 20600798]; diallyl trisulfide [PMID 24084732]; diiodine [PMID 16514648]; fulvestrant [PMID 31601247].
CLDN5 is affected by gamma-linolenic acid [PMID 16514648]; glycine [PMID 30605748]; hydrogen sulfide [PMID 28741371]; lead diacetate [PMID 24200059]; linsidomine [PMID 34391839]; lipopolysaccharide [PMID 35811015]; loxoprofen [PMID 34506768]; medroxyprogesterone acetate [PMID 20843944]; nickel atom [PMID 14575637, 25583101]; palmitoyl ethanolamide [PMID 31054246]; picoxystrobin [PMID 33512557]; progesterone [PMID 17404688, 20660070]; rotenone [PMID 33512557]; sanguinarine [PMID 19063874]; silicon dioxide [PMID 23806026]; thifluzamide [PMID 33512557]; trichostatin A [PMID 14575637]; urethane [PMID 28818685].
CLDN5 is in a complex with RORA.